Pathway figure: BRAF and MEK Inhibitors: Use and Resistance in BRAF-Mutated Cancers
Paper: BRAF and MEK Inhibitors: Use and Resistance in BRAF-Mutated Cancers. Jaquelyn N. Sanchez, et al. Drugs. 2018 Apr;78(5):549-566. PMC6080616, F1

Caption: This signaling pathway is activated when a growth factor (ligand) binds to its respective growth factor receptor. Once activated, the RTK transmits the extracellular signal inside the cell via the adaptor protein GRB2. The membrane bound GTPase, RAS, then becomes activated by the exchange of GDP for GTP. This is facilitated by the nucleotide exchange factor, SOS. Activated RAS then initiates the signaling cascade of MAP kinases. Finally, activated ERK can phosphorylate its cytosolic or nuclear effectors. The latter results in changes to transcription and ultimately cell proliferation, differentiation, and survival. GRB2 – growth factor receptor bound protein 2; ERK (MAPK) – extracellular-signal related kinase; MEK – MAPK/ERK kinase; RAF (MAPKKK) – rapidly accelerated fibrosarcoma; RAS (MAPKK) – rat sarcoma protein; RTK – receptor tyrosine kinase; SOS – sons of sevenless
